Organism: Acidobacterium capsulatum (strain ATCC 51196 / DSM 11244 / BCRC 80197 / JCM 7670 / NBRC 15755 / NCIMB 13165 / 161)

Sub-pathway: glycine from L-serine
Step 1 of 1: Serine hydroxymethyltransferase, gene glyA (ACP_2846), UniProt C1F3Q7, EC 2.1.2.1
  (6R)-5,10-methylene-5,6,7,8-tetrahydrofolate + glycine + H2O = (6S)-5,6,7,8-tetrahydrofolate + L-serine [RHEA:15481]
  Cofactors: pyridoxal 5'-phosphate
  Location: Cytoplasm
  Function: Catalyzes the reversible interconversion of serine and glycine with tetrahydrofolate (THF) serving as the one-carbon carrier. This reaction serves as the major source of one-carbon groups required for the biosynthesis of purines, thymidylate, methionine, and other important biomolecules. Also exhibits THF-independent aldolase activity toward beta-hydroxyamino acids, producing glycine and aldehydes, via a retro-aldol mechanism.
  Evidence for the pathway: by sequence model

Pathway: glycine biosynthesis (amino-acid biosynthesis) in Acidobacterium capsulatum (strain ATCC 51196 / DSM 11244 / BCRC 80197 / JCM 7670 / NBRC 15755 / NCIMB 13165 / 161).
